Pathway figure: ABI3, a component of the WAVE2 complex, is potentially regulated by PI3K/AKT pathway
Paper: ABI3, a component of the WAVE2 complex, is potentially regulated by PI3K/AKT pathway. Lais Moraes, et al. Oncotarget. 2017 Sep 15;8(40):67769-67781. PMC5620210, Figure 2
Candidate Homo sapiens genes, from OCR of the figure and alias matching: CTNNB1, GSK3B, APC, FYN, MTOR, SRC, CDC42

Caption: The gray proteins were not evaluated in array.
